CSF3
Type: protein
Organism: Homo sapiens
Identifier: P09919
Protein name: Granulocyte colony-stimulating factor

Targets:
1. CSF3 up-regulates Angiogenesis (phenotype) (indirect). PMID 17326328
2. CSF3 up-regulates CSF2RA by binding. PMID 10572088
3. CSF3 up-regulates CSF3R by binding. PMID 16492764